HAGH
Organism: Homo sapiens
Identifier: Q16775
Protein name: Hydroxyacylglutathione hydrolase, mitochondrial

Regulation collected from pathway and interaction resources:
1. Signalling regulators without a cited paper, each activates HAGH: TP73 [Wang]
2. HIF1A (Hypoxia-inducible factor 1-alpha) regulates transcription of HAGH [HTRIdb; PMID 19828020]

Intercellular roles and location: intracellular